MNXR179145: Diacylglycerol pyrophosphate phosphatase 1

Reaction: 12dag3p_BS + H2O = 12dgr_BS + phosphate
Not balanced or not checked.
Compounds:
- 12dag3p_BS (MNXM468358; seedM:cpd29683)
- H2O (WATER; mnx:WATER), H2O, charge 0, SMILES [H]O[H]
- 12dgr_BS (MNXM468359; seedM:cpd29684)
- phosphate (MNXM9; chebi:43474), HO4P, charge -2, SMILES [H]OP(=O)([O-])[O-]

The same reaction in each source database:
- ModelSEED rxn30106 (Diacylglycerol pyrophosphate phosphatase 1; DPP1): H2O + 12dag3p_BS = Phosphate + H+ + 12dgr_BS
